Regulon: actII-4 regulon
Species: Streptomyces coelicolor A3(2)
Database: Abasy Atlas
Regulator gene: SCO5085

Activated targets (5):
- actII-2 (SCO5083), actinorhodin transporter: strong evidence
- SCO5087, actinorhodin polyketide beta-ketoacyl synthase alpha subunit: strong evidence
- actIII (SCO5086), ketoacyl reductase: strong evidence
- SCO5072, hydroxylacyl-CoA dehydrogenase: strong evidence
- SCO5071, hydroxylacyl-CoA dehydrogenase: strong evidence
